Lipoxygenase

Organism: Arabidopsis thaliana
Cofactors: 2 Fe2+

Subunits:
Lipoxygenase 2, chloroplastic (LOX2, UniProt P38418), EC 1.13.11.12. 13S-lipoxygenase that can use linolenic acid as substrates. Plant lipoxygenases may be involved in a number of diverse aspects of plant physiology including growth and development, pest resistance, and senescence or responses to wounding. Catalyzes the hydroperoxidation of lipids containing a cis,cis-1,4-pentadiene structure. Required for the wound-induced synthesis of jasmonic acid (JA) in leaves.
Eukaryotic translation initiation factor 4E-2 (EIF4E2, UniProt Q9C7P2). Component of the protein complex eIF4F, which is involved in the recognition of the mRNA cap, ATP-dependent unwinding of 5'-terminal secondary structure and recruitment of mRNA to the ribosome. Recognizes and binds the 7-methylguanosine-containing mRNA cap during an early step in the initiation of protein synthesis and facilitates ribosome binding by inducing the unwinding of the mRNAs secondary structures (By similarity).

Reactions catalysed:
α-Linolenic acid + Oxygen => 13(S)-HPOTE